MNXR136697: R04283

Reaction: AH2 (MNXM1102421) + formate (MNXM39) + 4-oxoglutaramate (MNXM4374) + NH4(+) (MNXM729302) = 3-(4-oxo-4,5-dihydro-1H-imidazol-5-yl)propanoic acid (MNXM1372141) + A (MNXM35) + 3 H2O (WATER)
Not balanced or not checked.
Compounds:
- AH2 (MNXM1102421; seedM:cpd11610)
- formate (MNXM39; chebi:15740), CHO2, charge -1, SMILES [H]C(=O)[O-]
- 4-oxoglutaramate (MNXM4374; chebi:27467), C5H6NO4, charge -1, SMILES NC(=O)C(=O)CCC(=O)[O-]
- NH4(+) (MNXM729302; chebi:28938), H4N, charge 1, SMILES [H][N+]([H])([H])[H]
- 3-(4-oxo-4,5-dihydro-1H-imidazol-5-yl)propanoic acid (MNXM1372141; chebi:27384), C6H8N2O3, charge 0, SMILES O=C(O)CCC1NC=NC1=O
- A (MNXM35; chebi:13193), H4*, charge 0, SMILES [H][*]([H])([H])[H]
- H2O (WATER; mnx:WATER), H2O, charge 0, SMILES [H]O[H]

The same reaction in each source database:
- ModelSEED rxn11597 (R04283): 3 H2O + 4-Imidazolone-5-propanoate + A = NH3 + Formate + 4-Oxoglutaramate + AH2
- ModelSEED rxn31607 (R_R04283_c): NH3 + Formate + 4-Oxoglutaramate + AH2 = 3 H2O + 4-Imidazolone-5-propanoate + A
